Reaction: Starch (MNXM725912) = 1-4-alpha-D-Glucan (MNXM733516)
Not balanced or not checked.
Compounds:
- Starch (MNXM725912; seedM:cpd28193)
- 1-4-alpha-D-Glucan (MNXM733516; seedM:cpd21754), C24H40O21*2, charge 0, SMILES [*]O[C@H]1O[C@H](CO)[C@@H](O[C@H]2O[C@H](CO)[C@@H](O[C@H]3O[C@H](CO)[C@@H](O[C@H]4O[C@H](CO)[C@@H](O[*])[C@H](O)[C@H]4O)[C@H](O)[C@H]3O)[C@H](O)[C@H]2O)[C@H](O)[C@H]1O

The same reaction in each source database:
- ModelSEED: 1-4-alpha-D-Glucan = Starch

Names: alpha-glucan-branching glycosyltransferase; (1->4)-alpha-D-glucan:(1->4)-alpha-D-glucan 6-alpha-D-[(1->4)-alpha-D-glucano]-transferase; 1,4-alpha-D-glucan:1,4-alpha-D-glucan 6-alpha-D-(1,4-alpha-D-glucano)-transferase; 1,4-alpha-glucan branching enzyme; Q-enzyme; RXN-7710.c; alpha-1,4-glucan:alpha-1,4-glucan-6-glycosyltransferase; amylo-(1,4->1,6)-transglycosylase; amylose isomerase; branching enzyme; branching glycosyltransferase; enzymatic branching factor; enzyme Q; glucosan transglycosylase; glycogen branching enzyme; plant branching enzyme; starch branching enzyme; RXN-7710.d
EC numbers: 2.4.1.18 (1,4-alpha-glucan branching enzyme)
Source identifiers: ModelSEED rxn24407, ModelSEED rxn24408
MetaNetX MNXR176988
